SENP3 (SUMO1/sentrin/SMT3 specific peptidase 3)
Signalling relations curated in SPIKE. Organism: Homo sapiens.

Downstream: SENP3 inhibits (-) SUMO2 by protein degradation [Ouyang 2009, PMID 19394292]
Downstream: SENP3 activates (+) the regulation of HIF-1 by EP300 by dephosphorylation, acting on EP300 [Huang 2009, PMID 19680224]
Downstream: SENP3 activates (+) EP300 by desumoylation [Huang 2009, PMID 19680224]
Interacts with: ATF7IP (Y2H) [PMID 15231748]; NPM1 [PMID 18259216]